MNXR204402: reaction in the MetaNetX namespace

Reaction: CMP (MNXM1103302) + Plasmenylethanolamine (MNXM1564071) + H(+) (MNXM1) = CDP-ethanolamine (MNXM1103456) + 1-Alkenyl-2-acylglycerol (MNXM1563738)
Mass and charge balanced.
Compounds:
- CMP (MNXM1103302; chebi:60377), C9H12N3O8P, charge -2, SMILES NC1=NC(=O)N([C@@H]2O[C@H](COP(=O)([O-])[O-])[C@@H](O)[C@H]2O)C=C1
- Plasmenylethanolamine (MNXM1564071; vmhM:plasmetha), C8H14NO7P*2, charge 0, SMILES [*]/C=C\OCC(COP(=O)(O)OCCN)OC([*])=O
- H(+) (MNXM1; mnx:PROTON), H, charge 1, SMILES [H+]
- CDP-ethanolamine (MNXM1103456; chebi:57876), C11H19N4O11P2, charge -1, SMILES NC1=NC(=O)N([C@@H]2O[C@H](COP(=O)([O-])OP(=O)([O-])OCC[NH3+])[C@@H](O)[C@H]2O)C=C1
- 1-Alkenyl-2-acylglycerol (MNXM1563738; vmhM:M00512), C6H8O4*2, charge 0, SMILES [*]/C=C\OCC(CO)OC([*])=O

The same reaction in each source database:
- VMH CDPEAS: 2 h + CMP + Plasmenylethanolamine => 1-Alkenyl-2-acylglycerol + CDP-ethanolamine(1-)
